# Metobromuron
KEGG compound C18793

Properties
- Formula: C9H11BrN2O2
- Exact mass: 258.0004
- Mol weight: 259.10

Classification
- Pesticides > Obsolete pesticides > Herbicides > Phenylurea herbicides

Cross-references
- CAS: 3060-89-7
- PubChem: 124489467
- ChEBI: 81964
